Ortholog: SARS coronavirus non-structural protein 8
KEGG ortholog K25018
Symbol: nsp8

Pathways:
- Viral genome structure (map03230)
- Viral replication (map03240)
- Virion - Coronavirus (map03262)
- Coronavirus disease - COVID-19 (map05171)

Functional classification:
- KEGG Orthology (KO) > Brite Hierarchies > Viral protein families > Viral proteins
- Viral proteins > +ssRNA viruses > Coronavirus

References:
- Yoshimoto FK. The Proteins of Severe Acute Respiratory Syndrome Coronavirus-2 (SARS CoV-2 or n-COV19), the Cause of COVID-19. Protein J 39:198-216 (2020) doi:10.1007/s10930-020-09901-4
